a trans-delta2-cis,cis-delta7,25-C44:3-[acp] (cpd28631) in ModelSEED biochemistry

formula C58H106N3O9PR2S, charge 0; SMILES *[NH2+][C@@H](COP(=O)([O-])OCC(C)(C)[C@@H](O)C(=O)NCCC(=O)NCCSC(=O)/C=C/CCC/C=C\CCCCCCCCCCCCCCCC/C=C\CCCCCCCCCCCCCCCCCC)C(*)=O

Synonyms: a trans-delta2-cis,cis-delta7,25-C44:3-[acyl-carrier-protein]; trans-D2-cis-cis-D7-25-C44-3-ACPs

MetaCyc trans-D2-cis-cis-D7-25-C44-3-ACPs

Formed in:
- a cis,cis-delta7,25-3-hydroxyC44:2-[acp] <=> H2O + a trans-delta2-cis,cis-delta7,25-C44:3-[acp] (rxn26655)
Consumed in:
- NADH + H+ + a trans-delta2-cis,cis-delta7,25-C44:3-[acp] <=> NAD + a cis,cis-delta7,25-C44:2-[acp] (rxn26662, EC 1.3.1.10)